Therapeutic Roles of Cinnamaldehyde against Cardiovascular Diseases
The Therapeutic Roles of Cinnamaldehyde against Cardiovascular Diseases. Li Lu, et al. Oxid Med Cell Longev. 2022;2022:9177108. PMC9569207, F8

CA displays inhibitory roles in cellular death via suppressing the mitochondrial-dependent apoptotic pathway. Oxidative stress and inflammatory cascades induce activities increase of p53 and NF-κB, both of which contribute to level elevation of Bax. While PI3K/Akt and Nrf2 signaling axis induce content increase of Bcl-2 and level reduction of Bax on the membrane, which weaken Cyt C release into the cytosol and then disrupt the activation of caspase-9 and caspase-3. PI3K: phosphatidylinositol-4,5-bisphosphate 3-kinase; Akt: protein kinase B; NOX: NADPH oxidase; Nrf2: nuclear factor erythroid-2-related factor 2; HO-1: heme oxygenase-1; CAT: catalase; GPX1: glutathione peroxidase 1; TLR4: Toll-like receptor 4; JNK: c-Jun N-terminal kinase; ERK1/2: extracellular signal-regulated kinase 1/2; NQO1: NADPH dehydrogenase quinone 1; NF-κB: nuclear factor of κB; eNOS: endothelial nitric oxide synthase; NO: nitric oxide; Bcl-2: B-cell lymphoma 2; PARP: poly (ADP-ribose) polymerase; Cyt C: cytochrome C; Apaf-1: apoptosis protease activating factor-1.

Candidate Homo sapiens genes, from OCR of the figure and alias matching: CAT, BAX, TLR4
Candidate Mus musculus genes, from OCR of the figure and alias matching: Cat, Bax, Tlr4
